# 4-Hydroxy-1-(3-pyridinyl)-1-butanone <=> 3-Succinoylpyridine
KEGG reaction R09438

## Equation
4-Hydroxy-1-(3-pyridinyl)-1-butanone <=> 3-Succinoylpyridine

## Compounds
4-Hydroxy-1-(3-pyridinyl)-1-butanone (C19565, C9H11NO2)
3-Succinoylpyridine (C19569, C9H9NO3)

## Substrate-product pairs
4-Hydroxy-1-(3-pyridinyl)-1-butanone / 3-Succinoylpyridine (RC00651)

## Pathways
Metabolism of xenobiotics by cytochrome P450 (map00980)
